RHEA:23172: [hydroxymethylglutaryl-CoA reductase (NADPH)] kinase

Enzyme classification: EC 2.7.11.31, [hydroxymethylglutaryl-CoA reductase (NADPH)] kinase
Equation: L-seryl-[3-hydroxy-3-methylglutaryl-coenzyme A reductase] + ATP = O-phospho-L-seryl-[3-hydroxy-3-methylglutaryl-coenzyme A reductase] + ADP + H(+)
Left side:
- L-seryl-[3-hydroxy-3-methylglutaryl-coenzyme A reductase]: GENERIC:13692; reactive part L-serine residue (CHEBI:29999)
- ATP [ATP(4−)]: CHEBI:30616; formula C10H12N5O13P3, charge -4; SMILES Nc1ncnc2c1ncn2[C@@H]1O[C@H](COP(=O)([O-])OP(=O)([O-])OP(=O)([O-])[O-])[C@@H](O)[C@H]1O
Right side:
- O-phospho-L-seryl-[3-hydroxy-3-methylglutaryl-coenzyme A reductase]: GENERIC:13693; reactive part O-phospho-L-serine residue (CHEBI:83421)
- ADP [ADP(3−)]: CHEBI:456216; formula C10H12N5O10P2, charge -3; SMILES Nc1ncnc2c1ncn2[C@@H]1O[C@H](COP(=O)([O-])OP(=O)([O-])[O-])[C@@H](O)[C@H]1O
- H(+) [hydron]: CHEBI:15378; formula H, charge 1; SMILES [H+]
Reaction SMILES (left to right): *N[C@@H](CO)C(*)=O.NC1=NC=NC2=C1N=CN2[C@@H]1O[C@H](COP(=O)([O-])OP(=O)([O-])OP(=O)([O-])[O-])[C@@H](O)[C@H]1O>>*N[C@@H](COP(=O)([O-])[O-])C(*)=O.NC1=NC=NC2=C1N=CN2[C@@H]1O[C@H](COP(=O)([O-])OP(=O)([O-])[O-])[C@@H](O)[C@H]1O.[H+]
Status: approved, chemically balanced.
Gene Ontology function: GO:0047322 [hydroxymethylglutaryl-CoA reductase (NADPH)] kinase activity
Cross-references: MetaCyc 2.7.1.109-RXN; KEGG R04555
Specific form of: L-seryl-[protein] + ATP = O-phospho-L-seryl-[protein] + ADP + H(+) (RHEA:17989)

Enzymes curated in Swiss-Prot (10 proteins, 5 organisms):
- Rattus norvegicus (Rat): Prkaa1, 5'-AMP-activated protein kinase catalytic subunit alpha-1 (P54645; experimental; PMID:2369897); Prkaa2, 5'-AMP-activated protein kinase catalytic subunit alpha-2 (Q09137; experimental; PMID:2369897)
- Homo sapiens (Human): PRKAA2, 5'-AMP-activated protein kinase catalytic subunit alpha-2 (P54646; by similarity); PRKAA1, 5'-AMP-activated protein kinase catalytic subunit alpha-1 (Q13131; by similarity)
- Mus musculus (Mouse): Prkaa1, 5'-AMP-activated protein kinase catalytic subunit alpha-1 (Q5EG47; by similarity); Prkaa2, 5'-AMP-activated protein kinase catalytic subunit alpha-2 (Q8BRK8; by similarity)
- Pongo abelii (Sumatran orangutan) (Pongo pygmaeus abelii): PRKAA2, 5'-AMP-activated protein kinase catalytic subunit alpha-2 (Q5RD00; by similarity); PRKAA1, 5'-AMP-activated protein kinase catalytic subunit alpha-1 (Q5RDH5; by similarity)
- Sus scrofa (Pig): PRKAA1, 5'-AMP-activated protein kinase catalytic subunit alpha-1 (Q09136; by similarity); PRKAA2, 5'-AMP-activated protein kinase catalytic subunit alpha-2 (Q28948; by similarity)

Literature: PMID:2369897, PMID:10642499, PMID:278983, PMID:666819, PMID:3689494, PMID:9857077, PMID:216867, PMID:7902296
